ROCK group
Mus musculus, Phospho.ELM

Substrates and sites (2):
- Des (desmin): T17 SSQRVSSYRRTFGGAPGFSLG; T76 LGSLRSSRLGTTRAPSYGAGE; T77 GSLRSSRLGTTRAPSYGAGEL; PMID 9875213
- Marcks (myristoylated alanine rich protein kinase C substrate): S160 RFSFKKSFKLSGFSFKKSKKE; PMID 14501149
